A drug group

Class
- Anti-allergic agent
- DG01557 Histamine receptor antagonist
- DG01482 Histamine receptor H1 antagonist

The drug group described above: Mebhydrolin
KEGG drug group DG01113

Members
- Mebhydrolin (INN)  Mebhydrolin napadisilate (JAN)

Comment
- ATC code: R06AX15
